Reaction: acetyl-CoA + malonyl-CoA + ACP = CO2 + 2 CoA
Not balanced or not checked.
Compounds:
- acetyl-CoA (MNXM1104266; chebi:57288), C23H34N7O17P3S, charge -4, SMILES CC(=O)SCCNC(=O)CCNC(=O)[C@H](O)C(C)(C)COP(=O)([O-])OP(=O)([O-])OC[C@H]1O[C@@H](N2C=NC3=C2N=CN=C3N)[C@H](O)[C@@H]1OP(=O)([O-])[O-]
- malonyl-CoA (MNXM1106093; chebi:57384), C24H33N7O19P3S, charge -5, SMILES CC(C)(COP(=O)([O-])OP(=O)([O-])OC[C@H]1O[C@@H](N2C=NC3=C2N=CN=C3N)[C@H](O)[C@@H]1OP(=O)([O-])[O-])[C@@H](O)C(=O)NCCC(=O)NCCSC(=O)CC(=O)[O-]
- ACP (MNXM740696; seedM:cpd11493)
- CO2 (MNXM13; chebi:16526), CO2, charge 0, SMILES O=C=O
- CoA (MNXM727276; chebi:57287), C21H32N7O16P3S, charge -4, SMILES CC(C)(COP(=O)([O-])OP(=O)([O-])OC[C@H]1O[C@@H](N2C=NC3=C2N=CN=C3N)[C@H](O)[C@@H]1OP(=O)([O-])[O-])[C@@H](O)C(=O)NCCC(=O)NCCS

The same reaction in each source database:
- ModelSEED: Acetyl-CoA + H+ + Malonyl-CoA + ACP = 2 CoA + CO2

Names: [acyl-carrier-protein]-S-acyl-S-malonyltransferase

Source identifiers: ModelSEED rxn47954
MetaNetX MNXR187733
